Ligand: Hydrogen sulfide
Organism: Homo sapiens

Receptors in cell-cell communication lists:
1. CD36 (Platelet glycoprotein 4): listed by MEBOCOST; metabolite receptor; transporter; PMID 31262715